The Avian Reovirus p10 Viroporin/Glutamine Dumper 1 (p10 Viroporin/GDU1) Family (TC 1.A.41)

Transporter Classification Database family. Class 1: Channels/Pores; subclass 1.A: α-Type Channels.

(p10 Viroporin/GDU1) Family

Viroporins are alpha helical-type small proteins that are essential for normal viral function. Inhibitors have the potential of curing viral diseases. New-generation adamantane-based drugs are viroporin Iinhibitors, and one study focuses on SARS-CoV-2 viroporins. The detailed mechanism of these drugs against SARS-CoV-2 viroporin serves as a case study to guide future research on other viroporins. (Yousefbeigi and Marsusi 2025).

Structure-function traits common to all viroporins are their small sizes (ca. 60-120 aa), high hydrophobicities, and the presence of helical domains that transverse the membrane and assemble into oligomeric-permeating structures (Largo et al. 2016). The p10 protein is a membrane fusion/permeabilization protein encoded within the genomes of avian reoviruses. It is required for the virus to permeabilize cells during late infection and plays a role in virus-host interactions. Expression in bacterial cells arrests cell growth and enhances membrane permeability (Bodelón et al., 2002). The fusogenic extracellular N-terminal domain is not required for permeability. Therefore, it is a bifunctional protein where the two functions are associated with different domains. It is a small type I protein with 1 TMS (residues 43-63), its N-terminus out and its C-terminus in.

Novel pathways leading to disease stimulated by viroporin ion conduction, such as inflammasome driven immunopathology have been described (Nieto-Torres et al. 2015). A two stage folding/insertion mechanism for viroporins has been suggested (Martinez-Gil and Mingarro 2015). These proteins are crucial for the pathogenicity and replication of viruses as they aid in various stages of the viral life cycle, from genome uncoating to viral release. In addition, the ion channel activities of viroporins cause disruption of cellular ion (Ca2+) homeostasis. Fluctuation in the calcium level triggers activation of host defensive programmed cell death pathways as well as the inflammasome, which in turn are being subverted for the viruses' replication benefits (Sze and Tan 2015). The involvement of viroporins in virus-induced ER stress and autophagy has been discussed (Fung et al. 2015).

Glutamine Dumper 1. Phloem and xylem transport of amino acids involves two steps: export from one cell type to the apoplasm, and subsequent import into adjacent cells. High-affinity import is mediated by proton/amino acid cotransporters, while the mechanism of export remains unclear. Enhanced expression of the plant-specific type I membrane protein Glutamine Dumper1 (GDU1) has previously been shown to induce the secretion of glutamine from hydathodes and increased amino acid content in leaf apoplasm and xylem sap. Tolerance to low concentrations of amino acids and transport analyses demonstrated that net amino acid uptake is reduced in the glutamine-secreting GDU1 overexpressor gdu1-1D (Pratelli et al. 2010). The net uptake rate of phenylalanine decreased over time, and amino acid net efflux was increased in gdu1-1D compared with the wild type.

Independence of the export from proton gradients and ATP suggested that overexpression of GDU1 affects a passive export system. Each of the seven A. thaliana GDU genes led to similar phenotypes, including increased efflux of a wide spectrum of amino acids. Differences in expression profiles and functional properties suggested that the GDU genes fulfill different roles in roots, vasculature, and reproductive organs. Taken together, the GDUs appear to stimulate amino acid export by activating nonselective amino acid facilitators. GDU1 may either function as a channel or stimulate the activities of other exporters (Pratelli et al. 2010). It could be a subunit of an amino acid exporter because it seems to stimulate amino acid export by activating nonselective amino acid facilitators. The protein is required for the interaction with the RING-type E3 ubiquitin-protein ligase LOG2 to fulfill its function. It seems to play a role in the Gln export at hydathodes, at xylem parenchyma into xylem sap and from mesophyll into leaf apoplasm (Yu et al. 2015).

There are 2 subfamilies with TC#s 1.A.41.1 and 2. These subfamilies are either distantly related to each other, or are not related. Homology between these two 'subfamilies' has not been established.

The reaction catalyzed by p10 is:

Ions (in) ions (out)